Anaerobic C4-dicarboxylate transporter dcuC (dcuC, Z0766, UniProt P0ABP4)

Organism: Escherichia coli K-12 MG1655
Location: Cell inner membrane; Multi-pass membrane protein
General function: Involved in C4-dicarboxylate transmembrane transporter activity
Specific function: Responsible for the transport of C4-dicarboxylates during anaerobic growth

Gene Ontology
Component: cell part; integral to membrane; intrinsic to membrane; membrane part
Function: C4-dicarboxylate transmembrane transporter activity; carboxylic acid transmembrane transporter activity; dicarboxylic acid transmembrane transporter activity; organic acid transmembrane transporter activity; substrate-specific transmembrane transporter activity; transmembrane transporter activity; transporter activity
Process: C4-dicarboxylate transport; carboxylic acid transport; dicarboxylic acid transport; establishment of localization; organic acid transport; transport

References
PMID 11258796, PMID 11206551